Complex: GHRHR(SV1)-RAMP1 complex
Species: Homo sapiens
Database: CORUM
Description: Receptor activity-modulating proteins (RAMPs) are accessory molecules that form complexes with specific G protein-coupled receptors (GPCRs) and modulate their functions. RAMPs modulate both G protein dependent and independent signal transduction among the glucagon receptor family members in a receptor-specific manner (PMID: 35256936).
Synonyms: GHRHR splice variant 1-RAMP1 complex
Functions: G-protein alpha-subunit binding; G protein-coupled receptor signaling pathway; cAMP-mediated signaling; arrestin family protein binding
Cell line: COS-7 cells; HEK293A cells
Purification: bioluminescence resonance energy transfer; immunostaining
Reference: PMID 35256936

Subunits (2):
- GHRHR (growth hormone releasing hormone receptor): GHRH receptor splice variant 1
- RAMP1 (receptor activity modifying protein 1): Receptor activity-modifying protein 1
